RHEA:39991: (4R)-hydroxyeicosasphinganine + a fatty acyl-CoA = N-acyl-4-hydroxyeicosasphinganine + CoA + H(+)

Left side:
- (4R)-hydroxyeicosasphinganine [C20 phytosphingosine(1+)]: CHEBI:64885; formula C20H44NO3, charge 1; SMILES CCCCCCCCCCCCCCCC[C@@H](O)[C@@H](O)[C@@H]([NH3+])CO
- a fatty acyl-CoA [fatty acyl-CoA(4−)]: CHEBI:77636; formula C22H31N7O17P3SR, charge -4; SMILES *C(=O)SCCNC(=O)CCNC(=O)[C@H](O)C(C)(C)COP(=O)([O-])OP(=O)([O-])OC[C@H]1O[C@@H](n2cnc3c(N)ncnc32)[C@H](O)[C@@H]1OP(=O)([O-])[O-]
Right side:
- N-acyl-4-hydroxyeicosasphinganine [C20 phytoceramide]: CHEBI:71985; formula C21H42NO4R, charge 0; SMILES *C(=O)N[C@@H](CO)[C@H](O)[C@H](O)CCCCCCCCCCCCCCCC
- CoA [coenzyme A(4−)]: CHEBI:57287; formula C21H32N7O16P3S, charge -4; SMILES CC(C)(COP(=O)([O-])OP(=O)([O-])OC[C@H]1O[C@@H](n2cnc3c(N)ncnc32)[C@H](O)[C@@H]1OP(=O)([O-])[O-])[C@@H](O)C(=O)NCCC(=O)NCCS
- H(+) [hydron]: CHEBI:15378; formula H, charge 1; SMILES [H+]
Reaction SMILES (left to right): CCCCCCCCCCCCCCCC[C@@H](O)[C@@H](O)[C@@H]([NH3+])CO.*C(=O)SCCNC(=O)CCNC(=O)[C@H](O)C(C)(C)COP(=O)([O-])OP(=O)([O-])OC[C@H]1O[C@@H](N2C=NC3=C2N=CN=C3N)[C@H](O)[C@@H]1OP(=O)([O-])[O-]>>*C(=O)N[C@@H](CO)[C@H](O)[C@H](O)CCCCCCCCCCCCCCCC.CC(C)(COP(=O)([O-])OP(=O)([O-])OC[C@H]1O[C@@H](N2C=NC3=C2N=CN=C3N)[C@H](O)[C@@H]1OP(=O)([O-])[O-])[C@@H](O)C(=O)NCCC(=O)NCCS.[H+]
Status: approved, chemically balanced.
General form of 1 reaction(s):
- (4R)-hydroxyeicosasphinganine + hexacosanoyl-CoA = N-hexacosanoyl-eicosan-(4R)-hydroxysphinganine + CoA + H(+) (RHEA:33703)

Literature: PMID:11387200
